Organism: Anaeromyxobacter sp. (strain Fw109-5)

Sub-pathway: UDP from UMP (UMPK route)
Step 1 of 1: Uridylate kinase, gene pyrH (Anae109_0304), UniProt A7H724, EC 2.7.4.22
  UMP + ATP = UDP + ADP [RHEA:24400]
  Regulation: Inhibited by UTP.
  Location: Cytoplasm
  Function: Catalyzes the reversible phosphorylation of UMP to UDP.
  Evidence for the pathway: by sequence model

Sub-pathway: CTP from UDP
Step 2 of 2: CTP synthase, gene pyrG (Anae109_4318), UniProt A7HIF0, EC 6.3.4.2
  UTP + L-glutamine + ATP + H2O = CTP + L-glutamate + ADP + phosphate + 2 H(+) [RHEA:26426]
  L-glutamine + H2O = L-glutamate + NH4(+) [RHEA:15889]
  UTP + NH4(+) + ATP = CTP + ADP + phosphate + 2 H(+) [RHEA:16597]
  Regulation: Allosterically activated by GTP, when glutamine is the substrate; GTP has no effect on the reaction when ammonia is the substrate. The allosteric effector GTP functions by stabilizing the protein conformation that binds the tetrahedral intermediate(s) formed during glutamine hydrolysis. Inhibited by the product CTP, via allosteric rather than competitive inhibition.
  Function: Catalyzes the ATP-dependent amination of UTP to CTP with either L-glutamine or ammonia as the source of nitrogen. Regulates intracellular CTP levels through interactions with the four ribonucleotide triphosphates.
  Evidence for the pathway: by sequence model

Pathway: CTP biosynthesis via de novo pathway (pyrimidine metabolism) in Anaeromyxobacter sp. (strain Fw109-5).
